MNXR134985: TRANS-RXNAVI-26524.ce.brachyexp.NYSTOSE_NYSTOSE

Reaction: PMF (MNXM01) [side 1] + Nystose (MNXM737726) [side 1] = PMF (MNXM01) [side 2] + Nystose (MNXM737726) [side 2]
Mass and charge balanced. Transport between compartments.

The same reaction in each source database:
- ModelSEED rxn05695 (TRANS-RXNAVI-26524.ce.brachyexp.NYSTOSE_NYSTOSE; Inulin transport in via proton symport): H+ [outside] + Inulin [outside] = H+ [inside] + Inulin [inside]
